Tars: innate immunity interactions
Curated in InnateDB. Organism: Mus musculus.

Stat4 interacts with Tars (transcriptional regulation; Tars dna). chromatin immunoprecipitation array, CD4-positive helper T cell, PMID 19710469